Curated chemical-gene interactions, Comparative Toxicogenomics Database
Organism: Mesocricetus auratus

Interactions in context:
- the compound analog inhibits the reaction [Dietary Fats results in increased expression of CD36 protein] (PMID 32738331)
- [Dietary Fats co-treated with the compound analog] results in increased expression of CPT1A mRNA (PMID 32738331)
- [Dietary Fats co-treated with the compound analog] results in increased expression of CPT1A protein (PMID 32738331)
- [[[Cajanus cajan extract results in increased expression of CYP7A1 mRNA] co-treated with [Cajanus cajan extract results in increased expression of LDLR mRNA]] results in increased metabolism of Cholesterol] which results in increased chemical synthesis of the compound (PMID 23287313)
- the compound analog inhibits the reaction [Dietary Fats results in increased expression of IL6 protein] (PMID 32738331)
- the compound analog inhibits the reaction [Dietary Fats results in increased phosphorylation of NFKBIA protein] (PMID 32738331)

Effects on cell and tissue processes:
- the compound analog inhibits the reaction [[Dietary Fats results in increased negative regulation of protein phosphorylation] which results in decreased acetyl-CoA carboxylase activity], in Liver (PMID 32738331)
- the compound analog inhibits the reaction [[Dietary Fats results in increased negative regulation of protein phosphorylation] which results in decreased AMP-activated protein kinase activity], in Liver (PMID 32738331)
- the compound analog inhibits the reaction [Dietary Fats results in decreased cholesterol homeostasis], in Serum (PMID 32738331)
- the compound analog inhibits the reaction [[Dietary Fats results in decreased cholesterol homeostasis] which results in increased abundance of Cholesterol], in Serum (PMID 32738331)
- the compound analog inhibits the reaction [Dietary Fats results in increased negative regulation of protein phosphorylation], in Liver (PMID 32738331)
- [[Pectins metabolite co-treated with Cholesterol, Dietary] affects regulation of bile acid metabolic process] which results in increased abundance of the compound, in Feces (PMID 26070415)
- the compound analog inhibits the reaction [Dietary Fats results in decreased triglyceride homeostasis], in Liver (PMID 32738331)
- the compound analog inhibits the reaction [Dietary Fats results in decreased triglyceride homeostasis], in Serum (PMID 32738331)
- the compound analog inhibits the reaction [[Dietary Fats results in decreased triglyceride homeostasis] which results in increased abundance of Triglycerides], in Liver (PMID 32738331)
- the compound analog inhibits the reaction [[Dietary Fats results in decreased triglyceride homeostasis] which results in increased abundance of Triglycerides], in Serum (PMID 32738331)

Compound: Bile Acids and Salts (MeSH D001647)
